Pathway figure: Canonical and non-canonical signaling pathways in cardioprotection
Paper: Insights in ischemia/reperfusion injury and cardioprotection: neglected and emerging pathways and therapeutic targets for a personalized therapy. Pasquale Pagliaro, et al. Basic Res Cardiol. 2026 Mar 13;121(3). PMC13186818, F1
Candidate Homo sapiens genes, from OCR of the figure and alias matching: NPS, PGC, PTEN, STAT3, PINK1, LCK, SRC, MFN1, MFN2, DOK4, HSPA12B, TEAD4, PITX2, NLRP3

Caption: Schematic overview of canonical and non-canonical signaling pathways in cardioprotection. Canonical pathways include the RISK (Reperfusion Injury Salvage Kinase) pathway, the SAFE (Survivor Activating Factor Enhancement) pathway, and the NO/cGMP signaling axis, which converge on mitochondria to promote cell survival and limit IRI. In addition, several non-canonical pathways have emerged as complementary modulators of cardioprotective responses, such as the Src-family kinases (SFKs), p38 MAPK signaling, PINK1 and Hippo–YAP pathways, highlighting the complexity and interconnectivity of the molecular networks underlying myocardial protection. AKAP-121 A-kinase anchoring protein 121, Akt/PKB protein kinase B, ANT1 adenine nucleotide translocator 1, cGMP cyclic guanosine monophosphate, Dok-4 docking protein 4, ERK1/2 extracellular signal-regulated kinase 1/2, gp130 glycoprotein 130, GPCR G-protein coupled receptor, GSK-3β glycogen synthase kinase-3beta, HSPA12B heat shock protein A12B, IL-6 interleukin-6, IL-37 interleukin-37, JAK janus kinase, Lck lymphocyte-specific protein tyrosine kinase, MEK mitogen-activated protein kinase kinase, Mfn1 Mitofusin-1, Mfn2 Mitofusin-2, NLRP3 NLR family pyrin domain containing 3 protein, NO nitric oxide, NPs natriuretic peptides, Nrf2 Nuclear factor erythroid 2–related factor 2, p38 p38 mitogen-activated protein kinase, PDE5 phosphodiesterase type 5, pGC particulate guanylate cyclase, PI3K phosphatidylinositol-3-kinase, PINK1 PTEN-induced putative kinase 1, Pitx2 pituitary homeobox 2, PKC-ε protein kinase C epsilon, PKG protein kinase G, PTEN phosphatase and tensin homolog, sGC soluble guanylyl cyclase, SR sarcoplasmic reticulum, Src proto-oncogene tyrosine-protein kinase, STAT3 signal transducer and activator of transcription 3, TAZ tafazzin, TEAD4 TEA domain transcription factor 4, TNF-α tumor necrosis factor α, TNF-R tumor necrosis factor receptor, VDAC voltage-dependent anion channel, YAP Yes-associated protein
